Ang (MGI:MGI:88022)
Organism: Mus musculus
Type: Gene Ontology causal activity model

Annotated activities:
- Ang has RNA binding [curator inference: PMID 8448182]
- Ang has RNA nuclease activity [direct assay: PMID 8448182]
- Ang acts causally upstream of or within angiogenesis [sequence orthology: GO_REF:0000008]
Other statements:
- Ang (part of angiogenin-PRI complex) [sequence orthology: GO_REF:0000008]